Target: ILF2
Organism: Homo sapiens
Identifier: Q12905
Protein name: Interleukin enhancer-binding factor 2

Regulation collected from pathway and interaction resources:
MAP3K14 (Mitogen-activated protein kinase kinase kinase 14) acts on ILF2 [PhosphoPoint, SPIKE; PMID 14743216, 17145710]
ATM (Serine-protein kinase ATM) acts on ILF2 [SPIKE; PMID 17525332]
ATR (Serine/threonine-protein kinase ATR) acts on ILF2 [SPIKE; PMID 18077418]
PRKDC (DNA-dependent protein kinase catalytic subunit) acts on ILF2 [HPRD, PhosphoPoint; PMID 9442054]
Signalling regulators without a cited paper, each acts on ILF2: EIF2AK2 [PhosphoPoint]
E2F4 (Transcription factor E2F4) regulates transcription of ILF2 [HTRIdb; PMID 17531812]
Binding partners, no direction known: EEF1G [HPRD, SPIKE; PMID 16189514]; ILF3 [BioGRID, HINT, InnateDB, SPIKE; PMID 11739746, 20808282, 23986595, 33961781, 35271311, 17389650, 16189514]; SGSM2 [HPRD, SPIKE; PMID 16169070, 17145710]

Intercellular roles and location: ecm, extracellular, intracellular, transmembrane